Organism: Histophilus somni (strain 2336) (Haemophilus somnus)

Member: tRNA (guanine-N(7)-)-methyltransferase, gene trmB (HSM_1828), UniProt B0UWE3, EC 2.1.1.33
  guanosine(46) in tRNA + S-adenosyl-L-methionine = N(7)-methylguanosine(46) in tRNA + S-adenosyl-L-homocysteine [RHEA:42708]
  Evidence for the pathway: by sequence model

Pathway: N(7)-methylguanine-tRNA biosynthesis (trna modification) in Histophilus somni (strain 2336) (Haemophilus somnus).
